ACTBP14 (Homo sapiens): relations recorded in Comparative Toxicogenomics Database

ACTBP14 is affected by aristolochic acid A [PMID 33212167].